Vitamin B6 1430936196 (PW000891)

Organism: Escherichia coli K-12 MG1655
Source: ECMDB

Proteins
1-deoxy-D-xylulose-5-phosphate synthase (dxs, b0420, P77488); 4-hydroxythreonine-4-phosphate dehydrogenase (pdxA, b0052, P19624); D-erythrose-4-phosphate dehydrogenase (epd, b2927, P0A9B6); Erythronate-4-phosphate dehydrogenase (pdxB, b2320, P05459); Glucose-specific phosphotransferase enzyme IIA component (crr, b2417, P69783); PTS system N-acetylmuramic acid-specific EIIBC component (murP, b2429, P77272); Phosphoserine aminotransferase (serC, b0907, P23721); Pyridoxine 5'-phosphate synthase (pdxJ, b2564, P0A794); Pyridoxine kinase (pdxK, b2418, P40191); Pyridoxine/pyridoxamine 5'-phosphate oxidase (pdxH, b1638, P0AFI7)

Metabolites
1-Deoxy-D-xylulose 5-phosphate; 2-Amino-3-oxo-4-phosphonooxybutyrate; 2-Oxo-3-hydroxy-4-phosphobutanoic acid; 4-Phospho-D-erythronate; ADP; Adenosine triphosphate; Ammonium; CL(17:0cycw7c/16:0/17:0cycw7c/16:1(9Z)); CL(17:0cycw7c/16:1(9Z)/17:0cycw7c/19:0cycv8c); Carbon dioxide; D-Erythrose 4-phosphate; D-Glyceraldehyde 3-phosphate; Erythrose; Hydrogen ion; Hydrogen peroxide; L-Glutamate; NAD; NADH; O-Phospho-4-hydroxy-L-threonine; Oxoglutaric acid; Oxygen; Phosphate; Pyridoxal; Pyridoxal 5'-phosphate; Pyridoxamine; Pyridoxamine 5'-phosphate; Pyridoxine; Pyridoxine 5'-phosphate; Pyruvic acid; Water

Reactions of these enzymes among the pathway's metabolites
1. D-Glyceraldehyde 3-phosphate + Pyruvic acid + Hydrogen ion => 1-Deoxy-D-xylulose 5-phosphate + Carbon dioxide; enzyme: 1-deoxy-D-xylulose-5-phosphate synthase (dxs)
2. D-Glyceraldehyde 3-phosphate + Hydrogen ion => Carbon dioxide + 1-Deoxy-D-xylulose 5-phosphate; enzyme: 1-deoxy-D-xylulose-5-phosphate synthase (dxs)
3. D-Glyceraldehyde 3-phosphate <=> 1-Deoxy-D-xylulose 5-phosphate; enzyme: 1-deoxy-D-xylulose-5-phosphate synthase (dxs)
4. O-Phospho-4-hydroxy-L-threonine + NAD => NADH + Hydrogen Ion + 2-Amino-3-oxo-4-phosphonooxybutyrate; enzyme: 4-hydroxythreonine-4-phosphate dehydrogenase (pdxA)
5. D-Erythrose 4-phosphate + NAD + Water => NADH + Hydrogen Ion + 4-Phospho-D-erythronate; enzyme: D-erythrose-4-phosphate dehydrogenase (epd)
6. 4-Phospho-D-erythronate + NAD => NADH + Hydrogen Ion + 2-Oxo-3-hydroxy-4-phosphobutanoic acid; enzyme: Erythronate-4-phosphate dehydrogenase (pdxB)
7. Pyridoxal + Adenosine triphosphate => Pyridoxal 5'-phosphate + Adenosine diphosphate + ADP; enzyme: Pyridoxine kinase (pdxK)
8. Pyridoxal + Adenosine triphosphate => Pyridoxal 5'-phosphate + Adenosine diphosphate; enzyme: Pyridoxine kinase (pdxK)
9. Pyridoxamine + Adenosine triphosphate => Pyridoxamine 5'-phosphate + Adenosine diphosphate + ADP; enzyme: Pyridoxine kinase (pdxK)
10. Pyridoxamine 5'-phosphate + Oxygen + Water => Pyridoxal 5'-phosphate + Hydrogen peroxide + Ammonium; enzyme: Pyridoxine/pyridoxamine 5'-phosphate oxidase (pdxH)
11. Pyridoxamine + Adenosine triphosphate => Pyridoxamine 5'-phosphate + Adenosine diphosphate; enzyme: Pyridoxine kinase (pdxK)
12. Pyridoxine + Adenosine triphosphate => Pyridoxine 5'-phosphate + Adenosine diphosphate + Hydrogen ion + ADP; enzyme: Pyridoxine kinase (pdxK)
13. Pyridoxine 5'-phosphate + Oxygen => Pyridoxal 5'-phosphate + Hydrogen peroxide; enzyme: Pyridoxine/pyridoxamine 5'-phosphate oxidase (pdxH)
14. Pyridoxine + Adenosine triphosphate => Pyridoxine 5'-phosphate + Adenosine diphosphate + Hydrogen Ion; enzyme: Pyridoxine kinase (pdxK)